MIB2 (Homo sapiens): relations recorded in Comparative Toxicogenomics Database
Pathway Commons computed the links between genes from records about chemicals. Many just mean that two genes share a chemical or a treatment in the cited papers.

MIB2 has its expression controlled by NOG [PMID 27188386]; PPARA [PMID 19710929].
MIB2 is affected by 17alpha-ethynylestradiol [PMID 18936297]; Arsenic [PMID 25304211]; CGP 52608 [PMID 28238834]; FR900359 [PMID 37730182]; acrolein [PMID 32699268, 32845096]; aflatoxin B1 [PMID 19770486, 21641981, 27153756]; alpha-pinene [PMID 32699268]; aristolochic acid A [PMID 33212167]; benzo[a]pyrene [PMID 27901495]; benzo[a]pyrene diol epoxide I [PMID 20382639]; bisphenol A [PMID 31601247]; butan-1-ol [PMID 29432896]; cisplatin [PMID 27392435]; diuron [PMID 35967413]; dorsomorphin [PMID 27188386]; doxorubicin [PMID 29803840]; enzalutamide [PMID 30940724]; ethanol [PMID 29432896]; ethyl methanesulfonate [PMID 23649840]; formaldehyde [PMID 23649840]; lead(0) [PMID 31636367]; methyl methanesulfonate [PMID 23649840]; ozone [PMID 32699268, 32845096, 35430440]; paracetamol [PMID 22230336, 26690555]; pirinixic acid [PMID 19710929].
MIB2 is affected by quercetin [PMID 21632981]; sunitinib [PMID 31533062]; trichostatin A [PMID 24935251]; valproic acid [PMID 23179753, 24383497, 26272509, 27188386, 29154799]; volatile organic compound [PMID 32699268].
MIB2 is in a complex with RORA.